retrograde vesicle-mediated transport, Golgi to endoplasmic reticulum (GO:0006890)
Organism: Schizosaccharomyces pombe
Type: Gene Ontology causal activity model
Gene products: arf1, bip1, cop1, cyp4, drp1, emc7, erd2, erg25, erg31, erg32, erv41, erv46, gaa1, gbs1, gea1, glo3, gls1, gls2, gpi16, gpt1, hut1, hva22, lsh1, pdi1, pga1, rer1, ret2, ret3, sac12, scj1, sec17, sec18, sec20, sec21, sec22, sec26, sec27, sec28, sec39, sec66, spo14, ste24, ufe1, use1, vph2, wbp1, yea4, ypf1

Activities in causal order:
1. ER lumen protein retrieval receptor activity, enabled by erd2 [GO_REF:0000024]
   input: bip1; gbs1; gpt1; lsh1; pdi1; scj1; cyp4; gbs1
   part of: retrograde vesicle-mediated transport, Golgi to endoplasmic reticulum [PMID 36959220]
   provides input for step 7 (COPI vesicle coat cargo adaptor activity) [GO_REF:0000024]

2. cargo receptor activity / ER lumen protein retrieval receptor activity, enabled by rer1
   input: spo14; sec66
   occurs in: COPI-coated vesicle [GO_REF:0000024]
   part of: retrograde vesicle-mediated transport, Golgi to endoplasmic reticulum [GO_REF:0000033]
   provides input for step 7 (COPI vesicle coat cargo adaptor activity)

3. cargo receptor activity, enabled by retrograde cargo receptor complex, Golgi to ER (made of erv41, erv46) [GO_REF:0000111]
   input: gls1; gls2
   occurs in: Golgi membrane [GO_REF:0000111]
   part of: retrograde vesicle-mediated transport, Golgi to endoplasmic reticulum [GO_REF:0000024]
   provides input for step 7 (COPI vesicle coat cargo adaptor activity) [GO_REF:0000111]

4. GTPase activator activity, enabled by glo3 [GO_REF:0000024]
   occurs in: Golgi membrane [GO_REF:0000108]
   part of: COPI coating of Golgi vesicle (part of retrograde vesicle-mediated transport, Golgi to endoplasmic reticulum) [GO_REF:0000024]
   directly positively regulates (+) step 6 (arf1 GTPase activity) [GO_REF:0000024]

5. guanyl-nucleotide exchange factor activity, enabled by gea1 [GO_REF:0000002]
   occurs in: Golgi membrane [GO_REF:0000044]
   part of: retrograde vesicle-mediated transport, Golgi to endoplasmic reticulum [GO_REF:0000033]
   directly positively regulates (+) step 6 (arf1 GTPase activity) [GO_REF:0000002]

6. GTPase activity, enabled by arf1 [GO_REF:0000002]
   occurs in: Golgi apparatus [PMID 23457617]
   part of: retrograde vesicle-mediated transport, Golgi to endoplasmic reticulum [PMID 8001155]
   directly positively regulates (+) step 7 (COPI vesicle coat cargo adaptor activity) [GO_REF:0000002]

7. cargo adaptor activity, enabled by COPI vesicle coat (made of cop1, ret2, ret3, sec21, sec26, sec27, sec28)
   input: hva22; ste24; emc7; vph2; yea4; hut1; gaa1; gpi16; pga1; sac12; ypf1; wbp1; erg25; erg31; erg32
   occurs in: Golgi membrane [GO_REF:0000024]
   part of: retrograde vesicle-mediated transport, Golgi to endoplasmic reticulum [GO_REF:0000111]
   is constitutively upstream of step 8 (Dsl1/NZR complex vesicle membrane tethering activity)

8. vesicle membrane tethering activity, enabled by Dsl1/NZR complex (made of drp1, sec39) [GO_REF:0000111]
   occurs in: endoplasmic reticulum membrane [GO_REF:0000024]
   part of: retrograde vesicle-mediated transport, Golgi to endoplasmic reticulum [GO_REF:0000111]
   is constitutively upstream of step 9 (SNARE complex fusogenic activity) [GO_REF:0000111]

9. fusogenic activity, enabled by SNARE complex (made of sec20, sec22, ufe1, use1) [GO_REF:0000111]
   occurs in: endoplasmic reticulum membrane [GO_REF:0000024]
   part of: vesicle fusion (part of retrograde vesicle-mediated transport, Golgi to endoplasmic reticulum) [GO_REF:0000111]
   is constitutively upstream of step 10 (sec17 soluble NSF attachment protein activity) [GO_REF:0000111]; step 11 (sec18 ATP hydrolysis activity) [GO_REF:0000111]

10. soluble NSF attachment protein activity, enabled by sec17 [GO_REF:0000024, GO_REF:0000033]
   occurs in: endoplasmic reticulum membrane [GO_REF:0000111]
   part of: SNARE complex disassembly (part of retrograde vesicle-mediated transport, Golgi to endoplasmic reticulum) [GO_REF:0000033]
   is constitutively upstream of step 11 (sec18 ATP hydrolysis activity) [GO_REF:0000024, GO_REF:0000033]

11. ATP hydrolysis activity, enabled by sec18 [GO_REF:0000002, GO_REF:0000033]
   input: SNARE complex
   part of: SNARE complex disassembly [GO_REF:0000002]